Uridine kinase (URK1, YNR012W, UniProt P27515); also called Uridine monophosphokinase

Organism: Saccharomyces cerevisiae S288C
EC: 2.7.1.48
Location: Cytoplasm. Nucleus
General function: Involved in ATP binding
Specific function: Catalyzes the conversion of uridine into UMP and cytidine into CMP in the pyrimidine salvage pathway

Pathways:
Pyrimidine metabolism (PW002469); Pyrimidine metabolism (ec00240)

Reactions:
GTP + Cytidine => Cytidine monophosphate + hydron + Guanosine diphosphate
Adenosine triphosphate + Uridine => hydron + ADP + Uridine 5'-monophosphate
GTP + Uridine => hydron + Uridine 5'-monophosphate + Guanosine diphosphate

Metabolites:
Uridine 5'-monophosphate; Cytidine; Adenosine triphosphate; Uridine; Guanosine diphosphate; Cytidine monophosphate; GTP; hydron; ADP

Gene Ontology:
Function: nucleoside binding; purine nucleoside binding; adenyl nucleotide binding; adenyl ribonucleotide binding; ATP binding; kinase activity; phosphotransferase activity, alcohol group as acceptor; catalytic activity; transferase activity; transferase activity, transferring phosphorus-containing groups; binding
Process: metabolic process

References:
PMID 2169608, PMID 7900425, PMID 9169873, PMID 10501935, PMID 14562095, PMID 15665377, PMID 17330950, PMID 17563356, PMID 18407956